arsenite
Cyprinus carpio, Comparative Toxicogenomics Database, MeSH C015001

Arsenite results in decreased expression of protein:
- ACHE, BCL2, OCLN, SQSTM1, TJP1 (PMID 33535132)

Arsenite results in increased expression of protein:
- BAX, BECN1, CASP9 (PMID 33535132)

Arsenite results in increased expression of mRNA:
- BBC3, CASP3A (PMID 33535132)

Arsenite results in decreased activity of protein:
- CAT, GSR (PMID 33535132)

Arsenite results in decreased expression of mRNA:
- CLDN15A (PMID 33535132)

Arsenite affects the expression of mRNA:
- MTF-1 (PMID 19345278)

Arsenite affects the expression of mRNA alternative form:
- MTF-1 (PMID 19345278)

Interactions in context:
- [arsenite co-treated with Zinc] results in decreased expression of ACHE protein (PMID 33535132)
- Zinc inhibits the reaction [arsenite results in increased expression of BAX protein] (PMID 33535132)
- Zinc inhibits the reaction [arsenite results in decreased expression of BCL2 protein] (PMID 33535132)
- Zinc inhibits the reaction [arsenite results in increased expression of BECN1 protein] (PMID 33535132)
- Zinc inhibits the reaction [arsenite results in increased expression of CASP3A mRNA] (PMID 33535132)
- Zinc inhibits the reaction [arsenite results in increased expression of CASP9 protein] (PMID 33535132)
- Zinc inhibits the reaction [arsenite results in decreased activity of CAT protein] (PMID 33535132)
- Zinc inhibits the reaction [arsenite results in decreased expression of CLDN15 mRNA] (PMID 33535132)
- Zinc inhibits the reaction [arsenite results in decreased expression of CLDN15A mRNA] (PMID 33535132)
- Zinc inhibits the reaction [arsenite results in decreased activity of GSR protein] (PMID 33535132)
- Zinc inhibits the reaction [arsenite results in decreased expression of OCLN protein] (PMID 33535132)
- Zinc inhibits the reaction [arsenite results in decreased expression of SQSTM1 protein] (PMID 33535132)
- Zinc inhibits the reaction [arsenite results in decreased expression of TJP1 protein] (PMID 33535132)

Effects on cell and tissue processes:
- arsenite results in increased apoptotic process, in Brain (PMID 33535132)
- Zinc inhibits the reaction [arsenite results in increased apoptotic process], in Brain (PMID 33535132)
- [arsenite results in increased autophagy] which results in increased autophagosome, in Brain (PMID 33535132)
- arsenite results in increased autophagy, in Brain (PMID 33535132)
- arsenite results in increased detection of oxidative stress, in Brain (PMID 33535132)
- [arsenite results in increased detection of oxidative stress] which results in increased abundance of 8-Hydroxy-2'-Deoxyguanosine, in Brain (PMID 33535132)
- [arsenite results in increased detection of oxidative stress] which results in increased abundance of Malondialdehyde, in Brain (PMID 33535132)
- Zinc inhibits the reaction [[arsenite results in increased detection of oxidative stress] which results in increased abundance of 8-Hydroxy-2'-Deoxyguanosine], in Brain (PMID 33535132)
- Zinc inhibits the reaction [[arsenite results in increased detection of oxidative stress] which results in increased abundance of Malondialdehyde], in Brain (PMID 33535132)
- arsenite affects glutathione metabolic process, in Brain (PMID 33535132)
- [arsenite affects glutathione metabolic process] which results in decreased abundance of Glutathione, in Brain (PMID 33535132)
- Zinc inhibits the reaction [[arsenite affects glutathione metabolic process] which results in decreased abundance of Glutathione], in Brain (PMID 33535132)
- Zinc inhibits the reaction [arsenite results in decreased glutathione peroxidase activity], in Brain (PMID 33535132)
- arsenite results in decreased glutathione transferase activity, in Brain (PMID 33535132)
- arsenite results in decreased mitochondrion organization, in Brain, Mitochondria (PMID 33535132)
- Zinc inhibits the reaction [arsenite results in decreased mitochondrion organization], in Brain, Mitochondria (PMID 33535132)
- arsenite results in increased protein lipidation, in Brain (PMID 33535132)
- Zinc inhibits the reaction [arsenite results in increased protein lipidation], in Brain (PMID 33535132)
- arsenite results in decreased superoxide dismutase activity, in Brain (PMID 33535132)
- Zinc inhibits the reaction [arsenite results in decreased superoxide dismutase activity], in Brain (PMID 33535132)
